Organism: Homo sapiens
Source: CORUM
Cell line: COS cells
Purification: coimmunoprecipitation
Reference: PMID 12093754

Subunits (7):
- UPF2 (UPF2 regulator of nonsense mediated mRNA decay): Regulator of nonsense transcripts 2
- UPF3B (UPF3B regulator of nonsense mediated mRNA decay): Regulator of nonsense transcripts 3B
- RBM8A (RNA binding motif protein 8A): RNA-binding protein 8A
- SRRM1 (serine and arginine repetitive matrix 1): Serine/arginine repetitive matrix protein 1
- NXF1 (nuclear RNA export factor 1): Nuclear RNA export factor 1
- ALYREF (Aly/REF export factor): THO complex subunit 4
- RNPS1 (RNA binding protein with serine rich domain 1): RNA-binding protein with serine-rich domain 1

Complex: Exon junction complex
The exon junction complex (EJC) is a protein complex that assembles near exon-exon junctions of mRNAs as a result of splicing. EJC proteins play important roles in postsplicing events including mRNA export, cytoplasmic localization, and nonsense-mediated decay.
Synonyms: EJC complex
Functions: RNA binding; nucleus; RNA catabolic process; RNA transport; RNA transmembrane transporter activity; nuclear transport
